Ortholog: Alphapapillomavirus protein E5
KEGG ortholog K21812

Pathways:
Human papillomavirus infection (map05165)
Viral carcinogenesis (map05203)

Networks:
Human papillomavirus (HPV) (nt06166)
HPV E5 to p21-cell cycle G1/S (N00362)
HPV E5 to antigen processing and presentation by MHC class I molecules (N00364)
HPV E5 to EGFR-PI3K signaling pathway (N00366)
HPV E5 to EGFR-RAS-ERK signaling pathway (N00367)
HPV E5 to PDGFR-PI3K signaling pathway (N00368)
HPV E5 to PDGFR-RAS-ERK signaling pathway (N00369)

Functional classification:
KEGG Orthology (KO) > Brite Hierarchies > Viral protein families > Viral proteins
Viral proteins > dsDNA viruses > Human papillomavirus

References:
Greco D et al. Human papillomavirus 16 E5 modulates the expression of host microRNAs. PLoS One 6:e21646 (2011) doi:10.1371/journal.pone.0021646
